Candidate Homo sapiens genes, from OCR of the figure and alias matching: HLA-P, PC, WAS

Caption: Lipidomics analysis of HLAP: Investigating diagnostic biomarkers and pathways
Paper: Lipid metabolic profiling and diagnostic model development for hyperlipidemic acute pancreatitis. Dongmei Ren, et al. Front Physiol. 2024;15(NA). PMC11540618, F7
Pathway figure: Lipid metabolic profiling and diagnostic model development for hyperlipidemic acute pancreatitis
